# C5a-C6a:S2a+*-*+O6a:C2b+O5a-C2b+O6a; C6a-C5a:O6a+*-*+S2a:C2c+O6a-C2c+O5a; O6a-O6a:C6a+*-*+C6a:*-*; S2a-S2a:C5a+*-*+C5a:C1b-C1b
KEGG reaction class RC02480 (atom-type changes at the reaction centre, the different atoms and the matched atoms)

Substrate-product pairs:
* 2-Methylfumaryl-CoA / 3-Methylfumaryl-CoA

Reactions:
* 2-Methylfumaryl-CoA <=> 3-Methylfumaryl-CoA (R09283)

Pathways:
* Other carbon fixation pathways (rn00720)
* Metabolic pathways (rn01100)
* Microbial metabolism in diverse environments (rn01120)
* Carbon metabolism (rn01200)

Orthologs:
* 2-methylfumaryl-CoA isomerase [EC:5.4.1.3] (K14470)
